Organism: Pseudomonas syringae pv. syringae (strain B728a)

Sub-pathway: AMP from ADP
Step 1 of 1: Adenylate kinase, gene adk (Psyr_1319), UniProt Q4ZWV2, EC 2.7.4.3
  AMP + ATP = 2 ADP [RHEA:12973]
  Location: Cytoplasm
  Evidence for the pathway: by sequence model

Sub-pathway: AMP from adenine
Step 1 of 1: Adenine phosphoribosyltransferase, gene apt (Psyr_3426), UniProt Q4ZQW4, EC 2.4.2.7
  AMP + diphosphate = 5-phospho-alpha-D-ribose 1-diphosphate + adenine [RHEA:16609]
  Location: Cytoplasm
  Function: Catalyzes a salvage reaction resulting in the formation of AMP, that is energically less costly than de novo synthesis.
  Evidence for the pathway: by sequence model

Pathway: AMP biosynthesis via salvage pathway (purine metabolism) in Pseudomonas syringae pv. syringae (strain B728a).
